Regulon: NarP regulon
Species: Shewanella baltica OS155
Database: RegPrecise 3
Biological process: Nitrate and nitrite respiration
Effector: Nitrite; Nitrate
Regulator family: LuxR
Regulator locus tag: Sbal_0792
Regulog: NarP - Shewanellaceae
Regulator type: Transcription factor
Regulation mode: activator (repressor)
Size: 31 genes in 16 operons
Method: comparative genomics reconstruction; positions are relative to the first gene's start codon

Regulated operons:
Operon moaA-moaC-moaD-moaE-modA-modB-modC
  Site: TACCTGTTTAGGGGTA at -134 (score 4.8)
  moaA (Sbal_0284): Molybdenum cofactor biosynthesis protein MoaA
  moaC (Sbal_0285): Molybdenum cofactor biosynthesis protein MoaC
  moaD (Sbal_0286): Molybdenum cofactor biosynthesis protein MoaD
  moaE (Sbal_0287): Molybdenum cofactor biosynthesis protein MoaE
  modA (Sbal_0288): Molybdenum ABC transporter, substrate-binding protein (TC 3.A.1.8.1)
  modB (Sbal_0289): Molybdenum ABC transporter, permease protein (TC 3.A.1.8.1)
  modC (Sbal_0290): Molybdenum ABC transporter, ATP-binding protein (TC 3.A.1.8.1)
Operon narQ-narP
  Site: TACCTCTTAGGGGGTA at -146 (score 5.1)
  narQ (Sbal_0793): Nitrate/nitrite sensor protein NarQ (EC 2.7.3.-)
  narP (Sbal_0792): Nitrate/nitrite response regulator protein NarP, LuxR family
Operon adhB
  Site: TACCTCCAAATTGGTA at -72 (score 4.8)
  adhB (Sbal_1321): Alcohol dehydrogenase, iron-containing (EC 1.1.1.1)
Operon ompW
  Site: TACCTATAAGTGAGTA at -132 (score 4.5)
  ompW (Sbal_1490): Outer membrane protein W precursor
Operon napD-napA-napB
  Site: TACCTCTTGTGAGGTA at -119 (score 4.9)
  napD (Sbal_3510): Periplasmic nitrate reductase component NapD
  napA (Sbal_3511): Periplasmic nitrate reductase precursor (EC 1.7.99.4)
  napB (Sbal_3512): Nitrate reductase cytochrome c550-type subunit
Operon nrfA
  Site: TACCCCCTAAGAGGTA at -95 (score 5.2)
  nrfA (Sbal_0794): Nitrite reductase, cytochrome c(552) (EC 1.7.2.2)
Operon fccA
  Site: TAACCCTTATTAAGTA at -42 (score 4.7)
  fccA (Sbal_0859): Fumarate reductase flavoprotein subunit (EC 1.3.99.1)
Operon omcA
  Site: TACTCCTAAAGAAATA at -180 (score 4.8)
  omcA (Sbal_1590): Surface localized decaheme cytochrome c lipoprotein, OmcA
Operon mtrF
  Site: TACCACTTTGTAAGTA at -78 (score 4.7)
  mtrF (Sbal_1478): Decaheme cytochrome c MtrF
Operon napE2-napD2-napA2-napB2-napC2
  Site: TACCAATTTGGAGGTA at -144 (score 4.6)
  napE2 (Sbal_1908): Periplasmic nitrate reductase component NapE
  napD2 (Sbal_1909): Periplasmic nitrate reductase component NapD
  napA2 (Sbal_1910): Periplasmic nitrate reductase precursor (EC 1.7.99.4)
  napB2 (Sbal_1911): Nitrate reductase cytochrome c550-type subunit
  napC2 (Sbal_1912): Cytochrome c-type protein NapC
Operon SO3141
  Site: TACCTCCAAAGTATTA at -217 (score 4.4)
  SO3141 (Sbal_2843): Nonaheme cytochrome c lipoprotein
Operon nnrS
  Site: TACTCATATCGAGATA at -82 (score 4.2)
  nnrS (Sbal_1680): Heme-copper-containing inner membrane protein
Operon crp
  Site: TAACTCGACAGAGTTA at -217 (score 3.7)
  crp (Sbal_0578): Cyclic AMP receptor protein, transcriptional regulator Crp
Operon dnrN
  Site: TACTCCTTAAGAGATA at -136 (score 5)
  dnrN (Sbal_3989): Nitric oxide-dependent regulator DnrN
Operon mtrC-mtrA-mtrB
  Site: TACCTCTTTAGAAATA at -204 (score 5.2)
  mtrC (Sbal_1589): Surface localized decaheme cytochrome c lipoprotein, MtrC
  mtrA (Sbal_1588): Periplasmic decaheme cytochrome c, MtrA
  mtrB (Sbal_1587): Outer membrane protein, MtrB
Operon omp35
  Site: TACCACTTAAGTAGTA at -256 (score 4.9)
  omp35 (Sbal_3570): Outer membrane porin, predicted
